Organism: Streptomyces coelicolor A3(2)
Source: CollecTF

Repressed targets (2):
Operon SCO0561 to SCO0560
  - SCO0561: site CGCTGGAGTCGTTCGTTTC at NC_003888.3:603879-603897, EMSA, Multiple sequence alignment (MSA), S1 nuclease protection, Western blot (quantitative) expression analysis, PMID 10850993
  - SCO0560

Regulon: FurA regulon
Regulator gene: Q7BR72
